MNXR179801: R__gibberellin_1__2_oxoglutarate_oxygen_oxidoreductase__2beta_hydroxylating_

Reaction: 70 gibberellin A29 + 65 CO2 + 65 succinate = 65 Gibberellin A20 + 84 2-oxoglutarate + 65 O2
Not balanced or not checked.
Compounds:
- gibberellin A29 (MNXM1363861; metacycM:CPD-236), C19H23O6, charge -1, SMILES C=C1C[C@]23C[C@@]1(O)CC[C@H]2[C@@]12C[C@H](O)C[C@](C)(C(=O)O1)[C@H]2[C@@H]3C(=O)[O-]
- CO2 (MNXM13; chebi:16526), CO2, charge 0, SMILES O=C=O
- succinate (MNXM25; chebi:30031), C4H4O4, charge -2, SMILES O=C([O-])CCC(=O)[O-]
- Gibberellin A20 (MNXM1364182; keggC:C02035), C19H24O5, charge 0, SMILES C=C1C[C@]23C[C@@]1(O)CC[C@H]2[C@@]12CCC[C@](C)(C(=O)O1)[C@H]2[C@@H]3C(=O)O
- 2-oxoglutarate (MNXM1368744; chebi:16810), C5H4O5, charge -2, SMILES O=C([O-])CCC(=O)C(=O)[O-]
- O2 (MNXM735438; chebi:15379), O2, charge 0, SMILES O=O

The same reaction in each source database:
- ModelSEED rxn31440 (R__gibberellin_1__2_oxoglutarate_oxygen_oxidoreductase__2beta_hydroxylating_; R_R03809_c; R_gibberellin_1__2_oxoglutarate_oxygen_oxidoreductase__2beta_hydroxylating_): 65 O2 + 84 2-Oxoglutarate + 65 Gibberellin 20 = 65 CO2 + 65 Succinate + 70 Gibberellin A29
